A glycan

Properties:
* Mass: 1898.8 (Asn)
* Composition: (Gal)1 (GlcNAc)4 (LFuc)1 (Man)3 (Neu5Ac)1 (Asn)1

The glycan described above: (Gal)1 (GlcNAc)4 (LFuc)1 (Man)3 (Neu5Ac)1 (Asn)1
KEGG glycan G12021

Cross-references:
* CCSD
* GlyTouCan: G23295TF
* JCGGDB: JCGG-STR028759
